MetaCyc pathway: flexixanthin biosynthesis

5 reactions in ModelSEED biochemistry, ordered through shared intermediates.

1. rxn07350 | lycopene hydro-lyase (1-hydroxy-1,2-dihydrolycopene-forming) | H2O + Lycopene <=> Rhodopin | EC 4.2.1.131; dG'0 -1.6 +/- 0.5 kcal/mol (eQuilibrator)
2. rxn22018 | hydroxyneurosporene desaturase | Rhodopin + Acceptor <=> 3,4-Dehydrorhodopin + Donor-H2 | EC 1.3.99.27
3. rxn43122 | unnamed reaction | 3,4-Dehydrorhodopin => Myxocoxanthin
4. rxn45523 | unnamed reaction | 2 O2 + Myxocoxanthin + 2 Donor-H2 <=> 3 H2O + 2 Acceptor + deoxyflexixanthin
5. rxn45889 | unnamed reaction | O2 + Donor-H2 + deoxyflexixanthin <=> H2O + Acceptor + flexixanthin

Classes: C40 Carotenoid Biosynthesis; Tetraterpenoid Biosynthesis; Carotenoid Biosynthesis; Terpenoid Biosynthesis; Secondary Metabolite Biosynthesis